Complex: Shu complex
Organism: Saccharomyces cerevisiae S288C
Complex Portal accession: CPX-3087
Assembly: Heterotetramer

Role in the early stages of the homologous recombination DNA damage repair process. Recruits the Rad55-Rad57 complex (CPX-3139) and the homologous recombination machinery to the sites of single-stranded DNA gaps left by replication-blocking lesions to complete error-free DNA-damage tolerance.

Properties: The Shu complex takes the shape of a boomerang with DNA filaments probably attaching to the bottom of the concave.

Gene Ontology: Shu complex (GO:0097196); double-stranded DNA binding (GO:0003690); error-free postreplication DNA repair (GO:0042275); positive regulation of single-strand break repair via homologous recombination (GO:1903112)

Components:
1. SHU1 (Suppressor of HU sensitivity involved in recombination protein 1, UniProt P38751), 1 copy
2. SHU2 (Suppressor of hydroxyurea sensitivity protein 2, UniProt P38957), 1 copy
3. CSM2 (Chromosome segregation in meiosis protein 2, UniProt P40465), 1 copy
4. PSY3 (Platinum sensitivity protein 3, UniProt Q12318), 1 copy

Evidence: physical interaction evidence used in manual assertion (ECO:0000353); intact:EBI-7948406
References: PMID 24339919, PMID 19496932, PMID 22749910